Clotrimazole
Colinus virginianus, Comparative Toxicogenomics Database, MeSH D003022

Clotrimazole results in decreased expression of protein:
- CYP2B1, CYP2B2 (PMID 7986207)

Clotrimazole results in increased expression of protein:
- CYP4A1 (PMID 7986207)
